Regulated entity: PIMREG
Type: protein
Organism: Homo sapiens
Identifier: Q9BSJ6
Protein name: Protein PIMREG

Curated causal relations that act on it:
1. UHMK1 (Serine/threonine-protein kinase Kist) up-regulates PIMREG by phosphorylation at Ser131 (GAQKGSGsPTHSLSQ).
  Evidence (PMID 23419774; Homo sapiens): Cats is a substrate of kis and mapped the phosphorylation site to cats serine 131 (s131). Kis enhances the transcriptional repressor activity of cats